alpha-phenyl-1-(2-phenylethyl)-4-piperidinemethanol
organism not stated, Comparative Toxicogenomics Database, MeSH C066169

Interactions in context:
- alpha-phenyl-1-(2-phenylethyl)-4-piperidinemethanol binds to and results in decreased activity of HTR2A protein (PMID 10764922)
